EC 1.14.18.1: tyrosinase (BRENDA) (part 11 of 21)
Reaction: 2 L-dopa + O2 = 2 dopaquinone + 2 H2O

Jirawattanapong, W.; Saifah, E.; Patarapanich, C. Synthesis of glabridin derivatives as tyrosinase inhibitors (2009), Arch. Pharm. Res., 32, 647-654.
Organisms: Agaricus bisporus
Substrates and products: L-tyrosine + L-dopa + O2 -> L-dopa + dopaquinone + H2O
Inhibitors (-): 3'',4''-dihydroglabridin (100% inhibition at 0.33 mg/ml); glabridin (99.8% inhibition at 0.33 mg/ml); kojic acid (76.41% inhibition at 0.33 mg/ml); not inhibited by glabridin diacetate, glabridin dihexanoate, glabridin didecanoate, glabridin dipalmitate, and glabridin distearate
IC50: 0.0114 mM for 3'',4''-dihydroglabridin (in 20 mM phosphate buffer (pH 6.8), at 25°C); 0.01476 mM for kojic acid (in 20 mM phosphate buffer (pH 6.8), at 25°C); 0.01858 mM for glabridin (in 20 mM phosphate buffer (pH 6.8), at 25°C)
Names used: tyrosinase

Munoz-Munoz, J.L.; Garcia-Molina, F.; Garcia-Ruiz, P.A.; Varon, R.; Tudela, J.; Garcia-Canovas, F.; Rodriguez-Lopez, J.N. Stereospecific inactivation of tyrosinase by L- and D-ascorbic acid (2009), Biochim. Biophys. Acta, 1794, 244-253.
Organisms: Agaricus bisporus
Substrates and products: (R)-dopaxanthin + dehydroascorbic acid + O2 -> (R)-dopaxanthin quinone + L-ascorbic acid + H2O; D-ascorbic acid + O2 <=> ?
Inhibitors (-): D-ascorbic acid (met-tyrosinase is stable in anaerobic conditions but, in the presence of D-ascorbic acid undergoes an inactivation); L-ascorbic acid (met-tyrosinase is stable in anaerobic conditions but, in the presence of L-ascorbic acid undergoes an inactivation)
KM: 2.79 mM for L-ascorbic acid; 4.28 mM for D-ascorbic acid; 393 mM for O2 (using D-ascorbic acid as cosubstrate); 421 mM for O2 (using L-ascorbic acid as cosubstrate)
kcat: 0.92 s-1 for D-ascorbic acid; 0.97 s-1 for L-ascorbic acid
kcat/KM: 210 mM-1 s-1 for D-ascorbic acid; 340 mM-1 s-1 for L-ascorbic acid
Names used: deoxy-tyrosinase; met-tyrosinase; polyphenol oxidase; tyrosinase

Le Mellay-Hamon, V.; Criton, M. Phenylethylamide and phenylmethylamide derivatives as new tyrosinase inhibitors (2009), Biol. Pharm. Bull., 32, 301-303.
Organisms: Agaricus bisporus
Substrates and products: L-tyrosine + O2 -> dopaquinone + H2O
Inhibitors (-): (2E)-3-(3,4-dihydroxyphenyl)-N-(2-phenylethyl)prop-2-enamide; (2E)-3-(3,4-dihydroxyphenyl)-N-(4-hydroxybenzyl)prop-2-enamide; (2E)-3-(3,4-dihydroxyphenyl)-N-[2-(3,4-dihydroxyphenyl)ethyl]prop-2-enamide; (2E)-3-(3,4-dihydroxyphenyl)-N-[2-(3,4-dimethoxyphenyl)ethyl]prop-2-enamide; (2E)-3-(3,4-dihydroxyphenyl)-N-[2-(4-hydroxyphenyl)ethyl]prop-2-enamide; (2E)-3-(4-chlorophenyl)-N-[2-(4-chlorophenyl)ethyl]prop-2-enamide; (2E)-3-(4-hydroxyphenyl)-N-(2-phenylethyl)prop-2-enamide (strong tyrosinase inhibitory potential); (2E)-3-(4-methoxyphenyl)-N-(1-phenylethyl)prop-2-enamide; (2E)-3-(4-methoxyphenyl)-N-(2-phenylethyl)prop-2-enamide; (2E)-3-phenyl-N-(1-phenylethyl)prop-2-enamide; (2E)-3-phenyl-N-(2-phenylethyl)prop-2-enamide; (2E)-N-(3,4-dihydroxybenzyl)-3-(3,4-dihydroxyphenyl)prop-2-enamide; (2E)-N-(4-chlorobenzyl)-3-phenylprop-2-enamide; (2E)-N-benzyl-3-(3,4-dihydroxyphenyl)prop-2-enamide; (2E)-N-benzyl-3-(4-hydroxyphenyl)prop-2-enamide (strong tyrosinase inhibitory potential); (2E)-N-benzyl-3-(4-methoxyphenyl)prop-2-enamide; (2E)-N-benzyl-3-phenylprop-2-enamide; (2E)-N-[2-(4-chlorophenyl)ethyl]-3-(4-hydroxyphenyl)prop-2-enamide; (2E)-N-[2-(4-chlorophenyl)ethyl]-3-phenylprop-2-enamide; 3-hydroxycinnamic acid; caffeic acid (i.e. 3,4-dihydroxycinnamic acid); Cinnamic acid; hydroquinone; kojic acid; p-coumaric acid; phenylethylamide
IC50: 0.028 mM for (2E)-N-benzyl-3-(4-hydroxyphenyl)prop-2-enamide; 0.03 mM for (2E)-3-(4-hydroxyphenyl)-N-(2-phenylethyl)prop-2-enamide; 0.037 mM for hydroquinone; 0.075 mM for kojic acid; 0.1 mM for (2E)-3-phenyl-N-(2-phenylethyl)prop-2-enamide (IC50 above 0.1 mM); 0.1 mM for (2E)-N-[2-(4-chlorophenyl)ethyl]-3-(4-hydroxyphenyl)prop-2-enamide (IC50 above 0.1 mM); 0.1 mM for (2E)-N-benzyl-3-phenylprop-2-enamide (IC50 above 0.1 mM); 0.1 mM for (2E)-N-(4-chlorobenzyl)-3-phenylprop-2-enamide (IC50 above 0.1 mM); 0.1 mM for (2E)-3-phenyl-N-(1-phenylethyl)prop-2-enamide (IC50 above 0.1 mM); 0.2 mM for p-coumaric acid; 0.25 mM for (2E)-3-(3,4-dihydroxyphenyl)-N-[2-(4-hydroxyphenyl)ethyl]prop-2-enamide; 0.25 mM for (2E)-N-benzyl-3-(3,4-dihydroxyphenyl)prop-2-enamide; 0.35 mM for (2E)-3-(3,4-dihydroxyphenyl)-N-(4-hydroxybenzyl)prop-2-enamide; 0.35 mM for (2E)-N-(3,4-dihydroxybenzyl)-3-(3,4-dihydroxyphenyl)prop-2-enamide; 0.4 mM for caffeic acid; 0.6 mM for (2E)-3-(3,4-dihydroxyphenyl)-N-[2-(3,4-dimethoxyphenyl)ethyl]prop-2-enamide; 1 mM for Cinnamic acid (IC50 above 1 mM); 1 mM for 3-hydroxycinnamic acid (IC50 above 1 mM); 1 mM for (2E)-3-(3,4-dihydroxyphenyl)-N-[2-(3,4-dihydroxyphenyl)ethyl]prop-2-enamide (IC50 above 1 mM); 1 mM for (2E)-3-(3,4-dihydroxyphenyl)-N-(2-phenylethyl)prop-2-enamide (IC50 above 1 mM); 1 mM for (2E)-3-(4-methoxyphenyl)-N-(2-phenylethyl)prop-2-enamide (IC50 above 1 mM); 1 mM for (2E)-N-[2-(4-chlorophenyl)ethyl]-3-phenylprop-2-enamide (IC50 above 1 mM); 1 mM for (2E)-3-(4-chlorophenyl)-N-[2-(4-chlorophenyl)ethyl]prop-2-enamide (IC50 above 1 mM); 1 mM for (2E)-N-benzyl-3-(4-methoxyphenyl)prop-2-enamide (IC50 above 1 mM); 1 mM for (2E)-3-(4-methoxyphenyl)-N-(1-phenylethyl)prop-2-enamide (IC50 above 1 mM)
Names used: tyrosinase

Yi, W.; Cao, R.; Wen, H.; Yan, Q.; Zhou, B.; Wan, Y.; Ma, L.; Song, H. Synthesis and biological evaluation of helicid analogues as mushroom tyrosinase inhibitors (2008), Bioorg. Med. Chem. Lett., 18, 6490-6493.
Organisms: Agaricus bisporus
Substrates and products: L-tyrosine + O2 -> L-DOPA + H2O
Inhibitors (-): 4-formylphenyl 2,3,4,6-tetra-O-acetyl-beta-D-glucopyranoside; 4-formylphenyl 2,3,4-tri-O-acetyl-beta-D-allopyranoside; 4-formylphenyl 2,3,4-tri-O-benzyl-beta-D-ribopyranoside; 4-formylphenyl 2,3,6-tri-O-acetyl-4-O-(2,3,4,6-tetra-O-acetyl-beta-D-galactopyranosyl)-beta-D-glucopyranoside; 4-formylphenyl 2,3-O-(1-methylethylidene)-beta-D-allopyranoside; 4-formylphenyl 4,6-O-(phenylmethylidene)-beta-D-gulopyranoside; 4-formylphenyl 6-O-(dimethoxyphosphoryl)-beta-D-allopyranoside; 4-formylphenyl 6-O-trityl-beta-D-allopyranoside; 4-formylphenyl beta-D-allopyranoside; 4-formylphenyl beta-D-glucopyranoside; 4-formylphenyl beta-D-ribopyranoside; 4-hydroxybenzaldehyde; 4-methoxycinnamic acid; arbutin
IC50: 0.052 mM for 4-formylphenyl 4,6-O-(phenylmethylidene)-beta-D-gulopyranoside; 0.28 mM for 4-formylphenyl beta-D-ribopyranoside; 0.41 mM for 4-methoxycinnamic acid; 0.43 mM for 4-formylphenyl 6-O-(dimethoxyphosphoryl)-beta-D-allopyranoside; 0.62 mM for 4-formylphenyl 2,3-O-(1-methylethylidene)-beta-D-allopyranoside; 0.94 mM for 4-formylphenyl beta-D-glucopyranoside; 1.12 mM for 4-hydroxybenzaldehyde; 2.54 mM for 4-formylphenyl beta-D-allopyranoside; 3 mM for 4-formylphenyl 6-O-trityl-beta-D-allopyranoside; 3 mM for 4-formylphenyl 2,3,4-tri-O-acetyl-beta-D-allopyranoside; 3 mM for 4-formylphenyl 2,3,4,6-tetra-O-acetyl-beta-D-glucopyranoside; 3 mM for 4-formylphenyl 2,3,6-tri-O-acetyl-4-O-(2,3,4,6-tetra-O-acetyl-beta-D-galactopyranosyl)-beta-D-glucopyranoside; 3 mM for 4-formylphenyl 2,3,4-tri-O-benzyl-beta-D-ribopyranoside; 8.4 mM for arbutin
Names used: tyrosinase

Kang, S.S.; Kim, H.J.; Jin, C.; Lee, Y.S. Synthesis of tyrosinase inhibitory (4-oxo-4H-pyran-2-yl)acrylic acid ester derivatives (2009), Bioorg. Med. Chem. Lett., 19, 188-191.
Organisms: Agaricus bisporus
Substrates and products: L-tyrosine + O2 -> L-DOPA + H2O
Inhibitors (-): 1-methylethyl (2E)-3-(5-hydroxy-4-oxo-4H-pyran-2-yl)prop-2-enoate; 2-(2-hydroxyethoxy)ethyl (2E)-3-(5-hydroxy-4-oxo-4H-pyran-2-yl)prop-2-enoate; 2-(2-methoxyethoxy)ethyl (2E)-3-(5-hydroxy-4-oxo-4H-pyran-2-yl)prop-2-enoate; 2-hydroxyethyl (2E)-3-(5-hydroxy-4-oxo-4H-pyran-2-yl)prop-2-enoate; 2-methoxyethyl (2E)-3-(5-hydroxy-4-oxo-4H-pyran-2-yl)prop-2-enoate; 2-[2-(2-hydroxyethoxy)ethoxy]ethyl (2E)-3-(5-hydroxy-4-oxo-4H-pyran-2-yl)prop-2-enoate; 2-[2-(2-methoxyethoxy)ethoxy]ethyl (2E)-3-(5-hydroxy-4-oxo-4H-pyran-2-yl)prop-2-enoate; caffeic acid; ethyl (2E)-3-(5-hydroxy-4-oxo-4H-pyran-2-yl)prop-2-enoate; kojic acid; octyl (2E)-3-(5-hydroxy-4-oxo-4H-pyran-2-yl)prop-2-enoate
IC50: 0.0265 mM for 2-(2-hydroxyethoxy)ethyl (2E)-3-(5-hydroxy-4-oxo-4H-pyran-2-yl)prop-2-enoate (in 0.1 M phosphate buffer (pH 6.8), at 37°C); 0.0363 mM for ethyl (2E)-3-(5-hydroxy-4-oxo-4H-pyran-2-yl)prop-2-enoate (in 0.1 M phosphate buffer (pH 6.8), at 37°C); 0.0591 mM for 2-(2-methoxyethoxy)ethyl (2E)-3-(5-hydroxy-4-oxo-4H-pyran-2-yl)prop-2-enoate (in 0.1 M phosphate buffer (pH 6.8), at 37°C); 0.0676 mM for 2-[2-(2-methoxyethoxy)ethoxy]ethyl (2E)-3-(5-hydroxy-4-oxo-4H-pyran-2-yl)prop-2-enoate (in 0.1 M phosphate buffer (pH 6.8), at 37°C); 0.0749 mM for 2-hydroxyethyl (2E)-3-(5-hydroxy-4-oxo-4H-pyran-2-yl)prop-2-enoate (in 0.1 M phosphate buffer (pH 6.8), at 37°C); 0.0792 mM for 2-[2-(2-hydroxyethoxy)ethoxy]ethyl (2E)-3-(5-hydroxy-4-oxo-4H-pyran-2-yl)prop-2-enoate (in 0.1 M phosphate buffer (pH 6.8), at 37°C); 0.0803 mM for 1-methylethyl (2E)-3-(5-hydroxy-4-oxo-4H-pyran-2-yl)prop-2-enoate (in 0.1 M phosphate buffer (pH 6.8), at 37°C); 0.0981 mM for 2-methoxyethyl (2E)-3-(5-hydroxy-4-oxo-4H-pyran-2-yl)prop-2-enoate (in 0.1 M phosphate buffer (pH 6.8), at 37°C); 0.323 mM for kojic acid (in 0.1 M phosphate buffer (pH 6.8), at 37°C); 0.4 mM for octyl (2E)-3-(5-hydroxy-4-oxo-4H-pyran-2-yl)prop-2-enoate (in 0.1 M phosphate buffer (pH 6.8), at 37°C)
Names used: tyrosinase

Yamazaki, Y.; Kawano, Y.; Yamanaka, A.; Maruyama, S. N-[(dihydroxyphenyl)acyl]serotonins as potent inhibitors of tyrosinase from mouse and human melanoma cells (2009), Bioorg. Med. Chem. Lett., 19, 4178-4182.
Organisms: Homo sapiens, Mus musculus
Substrates and products: L-tyrosine + O2 -> L-DOPA + H2O [Mus musculus, Homo sapiens]
Inhibitors (-): (2E)-3-(3,4-dihydroxyphenyl)-N-[2-(1H-indol-3-yl)ethyl]prop-2-enamide (14% inhibition at 0.1 mM; 2% inhibition at 0.1 mM) [Mus musculus]; (2E)-3-(3,4-dihydroxyphenyl)-N-[2-(4-hydroxyphenyl)ethyl]prop-2-enamide (15% inhibition at 0.1 mM; 30% inhibition at 0.1 mM) [Mus musculus]; (2E)-3-(3,4-dihydroxyphenyl)-N-[2-(5-hydroxy-1H-indol-3-yl)ethyl]prop-2-enamide (55% inhibition at 0.1 mM; 73% inhibition at 0.1 mM) [Mus musculus]; (2E)-3-(3,4-dihydroxyphenyl)-N-[2-(5-methoxy-1H-indol-3-yl)ethyl]prop-2-enamide (1% inhibition at 0.1 mM; 4% inhibition at 0.1 mM) [Mus musculus]; (2E)-3-(4-hydroxy-3-methoxyphenyl)-N-[2-(1H-indol-3-yl)ethyl]prop-2-enamide (13% inhibition at 0.1 mM; 4% inhibition at 0.1 mM) [Mus musculus]; (2E)-N-[2-(5-hydroxy-1H-indol-3-yl)ethyl]-3-(4-hydroxy-3-methoxyphenyl)prop-2-enamide (29% inhibition at 0.1 mM; 48% inhibition at 0.1 mM) [Mus musculus]; 1H-indol-5-ol (54% inhibition at 0.1 mM; 62% inhibition at 0.1 mM) [Mus musculus]; 2,4-dihydroxy-N-[2-(5-hydroxy-1H-indol-3-yl)ethyl]benzamide (39% inhibition at 0.1 mM; 50% inhibition at 0.1 mM) [Mus musculus]; 3,4-dihydroxy-N-[2-(1H-indol-3-yl)ethyl]benzamide (2% inhibition at 0.1 mM; 7% inhibition at 0.1 mM) [Mus musculus]; 3,4-dihydroxy-N-[2-(4-hydroxyphenyl)ethyl]benzamide (6% inhibition at 0.1 mM; 9% inhibition at 0.1 mM) [Mus musculus]; 3,4-dihydroxy-N-[2-(5-hydroxy-1H-indol-3-yl)ethyl]benzamide (43% inhibition at 0.1 mM; 48% inhibition at 0.1 mM) [Mus musculus]; 3-(2-aminoethyl)-1H-indol-5-ol (15% inhibition at 0.1 mM; 22% inhibition at 0.1 mM) [Mus musculus]; 4-hydroxy-N-[2-(1H-indol-3-yl)ethyl]benzamide (0% inhibition at 0.1 mM) [Mus musculus]; 4-hydroxy-N-[2-(5-hydroxy-1H-indol-3-yl)ethyl]-3-methoxybenzamide (16% inhibition at 0.1 mM; 32% inhibition at 0.1 mM) [Mus musculus]; 4-hydroxy-N-[2-(5-hydroxy-1H-indol-3-yl)ethyl]benzamide (31% inhibition at 0.1 mM; 9% inhibition at 0.1 mM) [Mus musculus]; kojic acid (52% inhibition at 0.1 mM) [Homo sapiens]; kojic acid (55% inhibition at 0.1 mM) [Mus musculus]; N-caffeoylserotonin (55% inhibition at 0.1 mM) [Homo sapiens]; N-caffeoylserotonin (73% inhibition at 0.1 mM) [Mus musculus]; N-protocatechuoylserotonin (43% inhibition at 0.1 mM) [Homo sapiens]; N-protocatechuoylserotonin (48% inhibition at 0.1 mM) [Mus musculus]; N-[2-(1H-indol-3-yl)ethyl]benzamide (0% inhibition at 0.1 mM; 1% inhibition at 0.1 mM) [Mus musculus]; N-[2-(5-hydroxy-1H-indol-3-yl)ethyl]acetamide (18% inhibition at 0.1 mM; 23% inhibition at 0.1 mM) [Mus musculus]; N-[2-(5-hydroxy-1H-indol-3-yl)ethyl]benzamide (22% inhibition at 0.1 mM; 23% inhibition at 0.1 mM) [Mus musculus]
IC50: 0.028 mM for (2E)-3-(3,4-dihydroxyphenyl)-N-[2-(5-hydroxy-1H-indol-3-yl)ethyl]prop-2-enamide [Mus musculus]; 0.028 mM for N-caffeoylserotonin (in 50 mM phosphate buffer (pH 6.8), at 37°C) [Mus musculus]; 0.042 mM for 2,4-dihydroxy-N-[2-(5-hydroxy-1H-indol-3-yl)ethyl]benzamide [Mus musculus]; 0.061 mM for kojic acid (in 50 mM phosphate buffer (pH 6.8), at 37°C) [Mus musculus]; 0.068 mM for 1H-indol-5-ol [Mus musculus]; 0.073 mM for 3,4-dihydroxy-N-[2-(5-hydroxy-1H-indol-3-yl)ethyl]benzamide [Mus musculus]; 0.073 mM for N-protocatechuoylserotonin (in 50 mM phosphate buffer (pH 6.8), at 37°C) [Mus musculus]; 0.211 mM for 4-hydroxy-N-[2-(5-hydroxy-1H-indol-3-yl)ethyl]-3-methoxybenzamide [Mus musculus]; 0.216 mM for (2E)-N-[2-(5-hydroxy-1H-indol-3-yl)ethyl]-3-(4-hydroxy-3-methoxyphenyl)prop-2-enamide [Mus musculus]; 0.233 mM for 4-hydroxy-N-[2-(5-hydroxy-1H-indol-3-yl)ethyl]benzamide [Mus musculus]; 0.311 mM for N-[2-(5-hydroxy-1H-indol-3-yl)ethyl]acetamide [Mus musculus]; 0.333 mM for N-[2-(5-hydroxy-1H-indol-3-yl)ethyl]benzamide [Mus musculus]; 0.55 mM for 3-(2-aminoethyl)-1H-indol-5-ol [Mus musculus]
Source tissue: B-16 cell [Mus musculus]; HMV-II cell [Homo sapiens]; melanoma cell [Mus musculus, Homo sapiens]
Names used: tyrosinase [Mus musculus, Homo sapiens]

Yi, W.; Cao, R.; Wen, H.; Yan, Q.; Zhou, B.; Ma, L.; Song, H. Discovery of 4-functionalized phenyl-O-beta-D-glycosides as a new class of mushroom tyrosinase inhibitors (2009), Bioorg. Med. Chem. Lett., 19, 6157-6160.
Organisms: Agaricus bisporus
Substrates and products: L-tyrosine + O2 -> L-DOPA + H2O
Inhibitors (-): 1-(propan-2-ylidene)thiosemicarbazide; 1-[1-(4-methoxyphenyl)ethylidene]thiosemicarbazide; 3,4-dihydroxybenzaldehyde-O-ethyloxime; 4-formylphenyl-O-beta-D-allopyranoside; 4-[(E)-(carbamothioylhydrazono)methyl]phenyl 2,3,4,6-tetra-O-acetyl-beta-D-allopyranoside; 4-[(E)-(carbamothioylhydrazono)methyl]phenyl 2,3,4,6-tetra-O-acetyl-beta-D-galactopyranoside; 4-[(E)-(carbamothioylhydrazono)methyl]phenyl 2,3,4,6-tetra-O-acetyl-beta-D-glucopyranoside; 4-[(E)-(carbamothioylhydrazono)methyl]phenyl 2,3,4,6-tetrakis-O-(phenylcarbonyl)-beta-D-glucopyranoside; 4-[(E)-(carbamothioylhydrazono)methyl]phenyl 2,3,4-tris-O-(phenylcarbonyl)-beta-D-xylopyranoside; 4-[(E)-(carbamothioylhydrazono)methyl]phenyl 2,3,6-tri-O-acetyl-4-O-(2,3,4,6-tetra-O-acetyl-beta-D-galactopyranosyl)-beta-D-glucopyranoside; 4-[(E)-(carbamothioylhydrazono)methyl]phenyl beta-D-allopyranoside; 4-[(E)-(carbamothioylhydrazono)methyl]phenyl beta-D-glucopyranoside; 4-[(E)-(hydroxyimino)methyl]phenyl 2,3,4,6-tetra-O-acetyl-beta-D-allopyranoside (reversible and competitive-type inhibitor); 4-[(E)-(hydroxyimino)methyl]phenyl 2,3,4,6-tetra-O-acetyl-beta-D-galactopyranoside; 4-[(E)-(hydroxyimino)methyl]phenyl 2,3,4,6-tetra-O-acetyl-beta-D-glucopyranoside; 4-[(E)-(hydroxyimino)methyl]phenyl 2,3,4,6-tetrakis-O-(phenylcarbonyl)-beta-D-glucopyranoside; 4-[(E)-(hydroxyimino)methyl]phenyl 2,3,4-tris-O-(phenylcarbonyl)-beta-D-xylopyranoside; 4-[(E)-(hydroxyimino)methyl]phenyl 2,3,6-tri-O-acetyl-4-O-(2,3,4,6-tetra-O-acetyl-beta-D-galactopyranosyl)-beta-D-glucopyranoside; 4-[(E)-(hydroxyimino)methyl]phenyl beta-D-allopyranoside; 4-[(E)-(hydroxyimino)methyl]phenyl beta-D-glucopyranoside; 4-[(E)-(methoxyimino)methyl]phenyl 2,3,4,6-tetra-O-acetyl-beta-D-allopyranoside; 4-[(E)-(methoxyimino)methyl]phenyl 2,3,4,6-tetra-O-acetyl-beta-D-galactopyranoside; 4-[(E)-(methoxyimino)methyl]phenyl 2,3,4,6-tetra-O-acetyl-beta-D-glucopyranoside; 4-[(E)-(methoxyimino)methyl]phenyl 2,3,4,6-tetrakis-O-(phenylcarbonyl)-beta-D-glucopyranoside; 4-[(E)-(methoxyimino)methyl]phenyl 2,3,4-tris-O-(phenylcarbonyl)-beta-D-xylopyranoside; 4-[(E)-(methoxyimino)methyl]phenyl 2,3,6-tri-O-acetyl-4-O-(2,3,4,6-tetra-O-acetyl-beta-D-galactopyranosyl)-beta-D-glucopyranoside; 4-[(E)-(methoxyimino)methyl]phenyl beta-D-allopyranoside; 4-[(E)-(methoxyimino)methyl]phenyl beta-D-glucopyranoside; arbutin; tropolone
IC50: 0.000086 mM for 1-[1-(4-methoxyphenyl)ethylidene]thiosemicarbazide; 0.00011 mM for 1-(propan-2-ylidene)thiosemicarbazide; 0.0003 mM for 3,4-dihydroxybenzaldehyde-O-ethyloxime; 0.00031 mM for 4-[(E)-(carbamothioylhydrazono)methyl]phenyl 2,3,4,6-tetra-O-acetyl-beta-D-glucopyranoside; 0.0004 mM for 2-hydroxytropone; 0.00041 mM for 4-[(E)-(carbamothioylhydrazono)methyl]phenyl 2,3,4,6-tetra-O-acetyl-beta-D-galactopyranoside; 0.00065 mM for 4-[(E)-(carbamothioylhydrazono)methyl]phenyl 2,3,6-tri-O-acetyl-4-O-(2,3,4,6-tetra-O-acetyl-beta-D-galactopyranosyl)-beta-D-glucopyranoside; 0.00296 mM for 4-[(E)-(carbamothioylhydrazono)methyl]phenyl beta-D-glucopyranoside; 0.00341 mM for 4-[(E)-(carbamothioylhydrazono)methyl]phenyl 2,3,4,6-tetra-O-acetyl-beta-D-allopyranoside; 0.00361 mM for 4-[(E)-(carbamothioylhydrazono)methyl]phenyl beta-D-allopyranoside; 0.0365 mM for 4-[(E)-(carbamothioylhydrazono)methyl]phenyl 2,3,4-tris-O-(phenylcarbonyl)-beta-D-xylopyranoside; 0.0528 mM for 4-[(E)-(carbamothioylhydrazono)methyl]phenyl 2,3,4,6-tetrakis-O-(phenylcarbonyl)-beta-D-glucopyranoside; 0.2 mM for 4-[(E)-(hydroxyimino)methyl]phenyl beta-D-allopyranoside (IC50 above 0.2 mM); 0.2 mM for 4-[(E)-(hydroxyimino)methyl]phenyl beta-D-glucopyranoside (IC50 above 0.2 mM); 0.2 mM for 4-[(E)-(hydroxyimino)methyl]phenyl 2,3,4,6-tetra-O-acetyl-beta-D-allopyranoside (IC50 above 0.2 mM); 0.2 mM for 4-[(E)-(hydroxyimino)methyl]phenyl 2,3,4,6-tetra-O-acetyl-beta-D-glucopyranoside (IC50 above 0.2 mM); 0.2 mM for 4-[(E)-(hydroxyimino)methyl]phenyl 2,3,4,6-tetra-O-acetyl-beta-D-galactopyranoside (IC50 above 0.2 mM); 0.2 mM for 4-[(E)-(hydroxyimino)methyl]phenyl 2,3,4,6-tetrakis-O-(phenylcarbonyl)-beta-D-glucopyranoside (IC50 above 0.2 mM); 0.2 mM for 4-[(E)-(hydroxyimino)methyl]phenyl 2,3,4-tris-O-(phenylcarbonyl)-beta-D-xylopyranoside (IC50 above 0.2 mM); 0.2 mM for 4-[(E)-(hydroxyimino)methyl]phenyl 2,3,6-tri-O-acetyl-4-O-(2,3,4,6-tetra-O-acetyl-beta-D-galactopyranosyl)-beta-D-glucopyranoside (IC50 above 0.2 mM); 0.2 mM for 4-[(E)-(methoxyimino)methyl]phenyl beta-D-allopyranoside (IC50 above 0.2 mM); 0.2 mM for 4-[(E)-(methoxyimino)methyl]phenyl beta-D-glucopyranoside (IC50 above 0.2 mM); 0.2 mM for 4-[(E)-(methoxyimino)methyl]phenyl 2,3,4,6-tetra-O-acetyl-beta-D-allopyranoside (IC50 above 0.2 mM); 0.2 mM for 4-[(E)-(methoxyimino)methyl]phenyl 2,3,4,6-tetra-O-acetyl-beta-D-glucopyranoside (IC50 above 0.2 mM); 0.2 mM for 4-[(E)-(methoxyimino)methyl]phenyl 2,3,4,6-tetra-O-acetyl-beta-D-galactopyranoside (IC50 above 0.2 mM); 0.2 mM for 4-[(E)-(methoxyimino)methyl]phenyl 2,3,4,6-tetrakis-O-(phenylcarbonyl)-beta-D-glucopyranoside (IC50 above 0.2 mM); 0.2 mM for 4-[(E)-(methoxyimino)methyl]phenyl 2,3,4-tris-O-(phenylcarbonyl)-beta-D-xylopyranoside (IC50 above 0.2 mM); 0.2 mM for 4-[(E)-(methoxyimino)methyl]phenyl 2,3,6-tri-O-acetyl-4-O-(2,3,4,6-tetra-O-acetyl-beta-D-galactopyranosyl)-beta-D-glucopyranoside (IC50 above 0.2 mM); 2.54 mM for 4-formylphenyl-O-beta-D-allopyranoside; 7.3 mM for arbutin
Names used: cresolase/monophenolase; tyrosinase (catalyzes two distinct reactions of melanin biosynthesis: the o-hydroxylation of the amino acid L-tyrosine to L-DOPA and subsequently the oxidation of L-DOPA to the corresponding o-dopaquinone)

Baek, Y.S.; Ryu, Y.B.; Curtis-Long, M.J.; Ha, T.J.; Rengasamy, R.; Yang, M.S.; Park, K.H. Tyrosinase inhibitory effects of 1,3-diphenylpropanes from Broussonetia kazinoki (2009), Bioorg. Med. Chem., 17, 35-41.
Organisms: Agaricus bisporus
Substrates and products: L-tyrosine + L-dopa + O2 -> L-dopa + dopaquinone + H2O
Inhibitors (-): broussonin C (competitive inhibition); kazinol C (competitive inhibition); kazinol D; kazinol F (competitive inhibition); kazinol S (competitive inhibition, i.e. 5'-(2-methylbut-3-en-2-yl)-6''-(3-methylbut-2-enyl)-5''-(2,3-epoxy-3-methylbytyl)-2',4',3'',4''-tetrahydroxy diphenylpropane); kazinol T (i.e. 5'-(2-methylbut-3-en-2-yl)-6''-(3-methylbut-2-enyl)-4'',5''-[(2-(1-hydroxy-1-methylethyl)]-dihydrofuranyl)-2',4',3''-trihydroxy diphenylpropane)
IC50: 0.00043 mM for broussonin C (using L-tyrosine as substrate, in 0.25 M phosphate buffer (pH 6.8), at 30°C); 0.00057 mM for broussonin C (using L-DOPA as substrate, in 0.25 M phosphate buffer (pH 6.8), at 30°C); 0.00096 mM for kazinol F (using L-tyrosine as substrate, using L-tyrosine as substrate, in 0.25 M phosphate buffer (pH 6.8), at 30°C); 0.0017 mM for kazinol F (using L-DOPA as substrate, using L-tyrosine as substrate, in 0.25 M phosphate buffer (pH 6.8), at 30°C); 0.0155 mM for kazinol C (using L-tyrosine as substrate, in 0.25 M phosphate buffer (pH 6.8), at 30°C); 0.0179 mM for kazinol S (using L-tyrosine as substrate, in 0.25 M phosphate buffer (pH 6.8), at 30°C); 0.0228 mM for kazinol C (using L-DOPA as substrate, in 0.25 M phosphate buffer (pH 6.8), at 30°C); 0.0269 mM for kazinol S (using L-DOPA as substrate, in 0.25 M phosphate buffer (pH 6.8), at 30°C); 0.1031 mM for kazinol T (using L-tyrosine as substrate, in 0.25 M phosphate buffer (pH 6.8), at 30°C); 0.1647 mM for kazinol D (using L-tyrosine as substrate, in 0.25 M phosphate buffer (pH 6.8), at 30°C); 0.2 mM for kazinol D (IC50 above 0.2 mM, using L-DOPA as substrate, in 0.25 M phosphate buffer (pH 6.8), at 30°C); 0.2 mM for kazinol T (IC50 above 0.2 mM, using L-DOPA as substrate, in 0.25 M phosphate buffer (pH 6.8), at 30°C)
KM: 0.18 mM for L-tyrosine (in 0.25 M phosphate buffer (pH 6.8), at 30°C); 0.36 mM for L-Dopa (in 0.25 M phosphate buffer (pH 6.8), at 30°C)
Names used: polyphenol oxidase; PPO; tyrosinase

Ng, L.T.; Ko, H.H.; Lu, T.M. Potential antioxidants and tyrosinase inhibitors from synthetic polyphenolic deoxybenzoins (2009), Bioorg. Med. Chem., 17, 4360-4366.
Organisms: Agaricus bisporus
Substrates and products: L-tyrosine + L-dopa + O2 -> L-dopa + dopaquinone + H2O
Inhibitors (-): 2,3,4'-trihydroxy-4-methoxydeoxybenzoin (displays stable and significant inhibitory effect on tyrosinase activity); 2,3,4,4'-tetrahydroxydeoxybenzoin; 2,3,4-trihydroxy-3',4'-dimethoxydeoxybenzoin; 2,3,4-trihydroxy-4'-methoxydeoxybenzoin; 2,4,4',6-tetrahydroxydeoxybenzoin; 2,4,4'-trihydroxydeoxybenzoin; 2,4,5-trihydroxy-4'-methoxydeoxybenzoin; 2,4,6-trihydroxy-4'-methoxydeoxybenzoin; 2,4-dihydroxy-3',4'-dimethoxydeoxybenzoin; 2,4-dihydroxy-4'-methoxydeoxybenzoin; 3,4-dihydroxy-4'-methoxydeoxybenzoin; kojic acid
IC50: 0.0431 mM for 2,3,4'-trihydroxy-4-methoxydeoxybenzoin (at incubation interval of 1.5 h); 0.04337 mM for 2,3,4'-trihydroxy-4-methoxydeoxybenzoin (at incubation interval of 0.5 h); 0.0461 mM for 2,3,4'-trihydroxy-4-methoxydeoxybenzoin (at incubation interval of 2.5 h); 0.07105 mM for 2,4,6-trihydroxy-4'-methoxydeoxybenzoin (at incubation interval of 0.5 h); 0.0788 mM for 2,4-dihydroxy-4'-methoxydeoxybenzoin (at incubation interval of 0.5 h); 0.08435 mM for 2,4,5-trihydroxy-4'-methoxydeoxybenzoin (at incubation interval of 0.5 h); 0.1121 mM for 2,4-dihydroxy-3',4'-dimethoxydeoxybenzoin (at incubation interval of 0.5 h); 0.1328 mM for kojic acid (at incubation interval of 0.5 h); 0.1359 mM for 2,4,4'-trihydroxydeoxybenzoin (at incubation interval of 1.5 h); 0.1442 mM for 2,4,5-trihydroxy-4'-methoxydeoxybenzoin (at incubation interval of 1.5 h); 0.1604 mM for 2,4-dihydroxy-4'-methoxydeoxybenzoin (at incubation interval of 1.5 h); 0.168 mM for 3,4-dihydroxy-4'-methoxydeoxybenzoin (at incubation interval of 1.5 h); 0.1724 mM for 2,4,4'-trihydroxydeoxybenzoin (at incubation interval of 2.5 h); 0.1777 mM for 3,4-dihydroxy-4'-methoxydeoxybenzoin (at incubation interval of 2.5 h); 0.1785 mM for 2,4,4'-trihydroxydeoxybenzoin (at incubation interval of 0.5 h); 0.1814 mM for 2,4-dihydroxy-4'-methoxydeoxybenzoin (at incubation interval of 2.5 h); 0.1974 mM for 2,4,5-trihydroxy-4'-methoxydeoxybenzoin (at incubation interval of 2.5 h); 0.2033 mM for 2,3,4-trihydroxy-4'-methoxydeoxybenzoin (at incubation interval of 1.5 h); 0.2091 mM for 2,4-dihydroxy-3',4'-dimethoxydeoxybenzoin (at incubation interval of 1.5 h); 0.2119 mM for 2,3,4-trihydroxy-4'-methoxydeoxybenzoin (at incubation interval of 2.5 h); 0.2139 mM for 2,4,6-trihydroxy-4'-methoxydeoxybenzoin (at incubation interval of 1.5 h); 0.2251 mM for kojic acid (at incubation interval of 1.5 h); 0.2302 mM for 2,4,6-trihydroxy-4'-methoxydeoxybenzoin (at incubation interval of 2.5 h); 0.2397 mM for 2,4-dihydroxy-3',4'-dimethoxydeoxybenzoin (at incubation interval of 2.5 h); 0.2613 mM for 2,4,4',6-tetrahydroxydeoxybenzoin (at incubation interval of 2.5 h); 0.3 mM for 2,3,4,4'-tetrahydroxydeoxybenzoin (IC50 above 0.3 mM, at incubation interval of 0.5 h); 0.3 mM for 2,3,4-trihydroxy-4'-methoxydeoxybenzoin (IC50 above 0.3 mM, at incubation interval of 0.5 h); 0.3 mM for 3,4-dihydroxy-4'-methoxydeoxybenzoin (IC50 above 0.3 mM, at incubation interval of 0.5 h); 0.3 mM for 2,4,4',6-tetrahydroxydeoxybenzoin (IC50 above 0.3 mM, at incubation interval of 0.5 h); 0.3 mM for 2,3,4,4'-tetrahydroxydeoxybenzoin (IC50 above 0.3 mM, at incubation interval of 1.5 h); 0.3 mM for 2,4,4',6-tetrahydroxydeoxybenzoin (IC50 above 0.3 mM, at incubation interval of 1.5 h); 0.4383 mM for kojic acid (at incubation interval of 2.5 h); 0.5 mM for 2,3,4,4'-tetrahydroxydeoxybenzoin (IC50 above 0.5 mM, at incubation interval of 2.5 h)
Names used: tyrosinase

Chiku, K.; Dohi, H.; Saito, A.; Ebise, H.; Kouzai, Y.; Shinoyama, H.; Nishida, Y.; Ando, A. Enzymatic synthesis of 4-hydroxyphenyl beta-D-oligoxylosides and their notable tyrosinase inhibitory activity (2009), Biosci. Biotechnol. Biochem., 73, 1123-1128.
Organisms: Agaricus bisporus
Substrates and products: L-DOPA + O2 -> dopaquinone + H2O; L-tyrosine + O2 -> L-DOPA + H2O
Inhibitors (-): 4-hydroxyphenyl beta-D-xyloside; 4-hydroxyphenyl beta-xylodioside (competitive inhibitor); 4-hydroxyphenyl beta-xylotetraoside (competitive inhibitor, shows 35fold more potent inhibitory activity than beta-arbutin); 4-hydroxyphenyl beta-xylotrioside (competitive inhibitor); beta-arbutin (i.e. 4-hydroxyphenyl beta-D-glucopyranoside)
Ki: 0.057 mM for 4-hydroxyphenyl beta-xylotetraoside (in 100 mM sodium phosphate buffer (pH 6.8), at 25°C); 0.2 mM for 4-hydroxyphenyl beta-xylodioside (in 100 mM sodium phosphate buffer (pH 6.8), at 25°C); 0.29 mM for 4-hydroxyphenyl beta-xylotrioside (in 100 mM sodium phosphate buffer (pH 6.8), at 25°C); 3.7 mM for 4-hydroxyphenyl beta-D-xyloside (in 100 mM sodium phosphate buffer (pH 6.8), at 25°C)
IC50: 0.18 mM for 4-hydroxyphenyl beta-xylotetraoside (in 100 mM sodium phosphate buffer (pH 6.8), at 25°C); 0.48 mM for 4-hydroxyphenyl beta-xylotrioside (in 100 mM sodium phosphate buffer (pH 6.8), at 25°C); 0.74 mM for 4-hydroxyphenyl beta-xylodioside (in 100 mM sodium phosphate buffer (pH 6.8), at 25°C); 3 mM for 4-hydroxyphenyl beta-D-xyloside (in 100 mM sodium phosphate buffer (pH 6.8), at 25°C); 6.3 mM for beta-arbutin
Names used: tyrosinase

Yi, W.; Cao, R.H.; Chen, Z.Y.; Yu, L.; Ma, L.; Song, H.C. Design, synthesis and biological evaluation of hydroxy- or methoxy-substituted phenylmethylenethiosemicarbazones as tyrosinase inhibitors (2009), Chem. Pharm. Bull., 57, 1273-1277.
Organisms: Agaricus bisporus
Substrates and products: L-Dopa + O2 -> L-dopaquinone + H2O
Inhibitors (-): 2-(2-furanylmethylene)-thiosemicarbazone; 2-(phenylmethylene)-thiosemicarbazone; 2-[(2,3,4-trihydroxyphenyl)methylene]-thiosemicarbazone; 2-[(2,4-dihydroxyphenyl)methylene]-thiosemicarbazone (most potent tyrosinase inhibitor); 2-[(2,5-dihydroxyphenyl)methylene]-thiosemicarbazone; 2-[(2,5-dimethoxyphenyl)methylene]-thiosemicarbazone; 2-[(2-hydroxy-4-bromophenyl)methylene]thiosemicarbazone; 2-[(2-hydroxyphenyl)methylene]-thiosemicarbazone; 2-[(3,4,5-trihydroxyphenyl)methylene]-thiosemicarbazone; 2-[(3,4,5-trimethoxyphenyl)methylene]-thiosemicarbazone; 2-[(3,4-dihydroxyphenyl)methylene]-thiosemicarbazone; 2-[(3,5-dihydroxyphenyl)methylene]-thiosemicarbazone; 2-[(3-hydroxy-4-methoxyphenyl)methylene]-thiosemicarbazone; 2-[(3-hydroxyphenyl)methylene]-thiosemicarbazone; 2-[(3-methoxy-4-hydroxyphenyl)methylene]-thiosemicarbazone; 2-[(4-bromophenyl)methylene]-thiosemicarbazone; 2-[(4-hydroxyphenyl)methylene]-thiosemicarbazone; 2-[(4-methoxyphenyl)methylene]-thiosemicarbazone; 4-hydroxybenzaldehyde; 4-methoxycinnamic acid; Thiosemicarbazide; tropolone
IC50: 0.00018 mM for 2-[(2,4-dihydroxyphenyl)methylene]-thiosemicarbazone (in 50 mM phosphate buffer (pH 6.8), at 25°C); 0.00028 mM for 2-[(4-bromophenyl)methylene]-thiosemicarbazone (in 50 mM phosphate buffer (pH 6.8), at 25°C); 0.00033 mM for 2-[(2-hydroxy-4-bromophenyl)methylene]thiosemicarbazone (in 50 mM phosphate buffer (pH 6.8), at 25°C); 0.00038 mM for 2-[(2-hydroxyphenyl)methylene]-thiosemicarbazone (in 50 mM phosphate buffer (pH 6.8), at 25°C); 0.00041 mM for 2-[(4-hydroxyphenyl)methylene]-thiosemicarbazone (in 50 mM phosphate buffer (pH 6.8), at 25°C); 0.00042 mM for tropolone (in 50 mM phosphate buffer (pH 6.8), at 25°C); 0.00045 mM for 2-(2-furanylmethylene)-thiosemicarbazone (in 50 mM phosphate buffer (pH 6.8), at 25°C); 0.00148 mM for 2-[(4-methoxyphenyl)methylene]-thiosemicarbazone (in 50 mM phosphate buffer (pH 6.8), at 25°C); 0.00193 mM for 2-(phenylmethylene)-thiosemicarbazone (in 50 mM phosphate buffer (pH 6.8), at 25°C); 0.0039 mM for 2-[(3-hydroxyphenyl)methylene]-thiosemicarbazone (in 50 mM phosphate buffer (pH 6.8), at 25°C); 0.00488 mM for 2-[(3-hydroxy-4-methoxyphenyl)methylene]-thiosemicarbazone (in 50 mM phosphate buffer (pH 6.8), at 25°C); 0.00568 mM for 2-[(3-methoxy-4-hydroxyphenyl)methylene]-thiosemicarbazone (in 50 mM phosphate buffer (pH 6.8), at 25°C); 0.0065 mM for 2-[(2,5-dihydroxyphenyl)methylene]-thiosemicarbazone (in 50 mM phosphate buffer (pH 6.8), at 25°C); 0.0336 mM for 2-[(3,5-dihydroxyphenyl)methylene]-thiosemicarbazone (in 50 mM phosphate buffer (pH 6.8), at 25°C); 0.0422 mM for 2-[(3,4-dihydroxyphenyl)methylene]-thiosemicarbazone (in 50 mM phosphate buffer (pH 6.8), at 25°C); 0.0875 mM for 2-[(2,5-dimethoxyphenyl)methylene]-thiosemicarbazone (in 50 mM phosphate buffer (pH 6.8), at 25°C); 0.1152 mM for 2-[(3,4,5-trihydroxyphenyl)methylene]-thiosemicarbazone (in 50 mM phosphate buffer (pH 6.8), at 25°C); 0.1455 mM for 2-[(3,4,5-trimethoxyphenyl)methylene]-thiosemicarbazone (in 50 mM phosphate buffer (pH 6.8), at 25°C); 0.2 mM for 2-[(2,3,4-trihydroxyphenyl)methylene]-thiosemicarbazone (IC50 above 0.2 mM, in 50 mM phosphate buffer (pH 6.8), at 25°C); 0.41 mM for 4-methoxycinnamic acid (in 50 mM phosphate buffer (pH 6.8), at 25°C); 1.22 mM for 4-hydroxybenzaldehyde (in 50 mM phosphate buffer (pH 6.8), at 25°C); 2 mM for Thiosemicarbazide (IC50 aboe 2.0 mM, in 50 mM phosphate buffer (pH 6.8), at 25°C)
Names used: polyphenol oxidase; PPO; tyrosinase

Fan, T.; Zhang, Y.; Yang, L.; Yang, X.; Jiang, G.; Yu, M.; Cong, R. Identification and characterization of a hemocyanin-derived phenoloxidase from the crab Charybdis japonica (2009), Comp. Biochem. Physiol. B, 152, 144-149.
Organisms: Charybdis japonica
Substrates and products: L-tyrosine + L-dopa + O2 -> L-dopa + dopaquinone + H2O
Metals and ions: Cu2+ (HdPO is a copper-containing metalloenzyme)
Inhibitors (-): 1-Phenyl-2-thiourea (the phenoloxidase activity of HdPO is most sensitive to 1-phenyl-2-thiourea, complete inhibition at 5 mM); ascorbic acid (the phenoloxidase activity of HdPO is most sensitive to ascorbic acid, 93% inhibition at 10 mM); benzoic acid (48.8% inhibition at 10 mM); Ca2+ (43.9% inhibition at 10 mM); Citric acid (27.9% inhibition at 10 mM); Cu2+ (strongly inhibited by Cu2+, 92.7% inhibition at 5 mM); cysteine (the phenoloxidase activity of HdPO is most sensitive to cysteine, complete inhibition at 10 mM); diethyldithiocarbamate (strongly inhibited by diethyldithiocarbamate, 90.2% inhibition at 20 mM); EDTA (strongly inhibited by EDTA, complete inhibition at 10 mM); Mg2+ (29.3% inhibition at 10 mM); sodium sulfite (the phenoloxidase activity of HdPO is much sensitive to sodium sulfite, 72.1% inhibition at 10 mM); Thiourea (the phenoloxidase activity of HdPO is much sensitive to thiourea, 83.7% inhibition at 10 mM); Zn2+ (strongly inhibited by Zn2+, 80.5% inhibition at 5 mM)
KM: 2.9 mM for L-Dopa (in 20 mM Tris-HCl buffer (pH 7.1)); 7.33 mM for L-tyrosine (in 20 mM Tris-HCl buffer (pH 7.1))
Source tissue: hemolymph
Subunits: x * 80000 + x * 75000 + n * 70000, SDS-PAGE
Molecular weight: 70000 Da (x * 80000 + x * 75000 + n * 70000, SDS-PAGE); 75000 Da (x * 80000 + x * 75000 + n * 70000, SDS-PAGE); 80000 Da (x * 80000 + x * 75000 + n * 70000, SDS-PAGE)
pH optimum: 7
Temperature optimum: 40 °C
Purification: DEAE Sepharose column chromatography and Sephacryl S-100 gel filtration
Names used: Hc-derived phenoloxidase; HdPO; hemocyanin-derived phenoloxidase